RHEA:56248: 1,2-didodecanoyl-sn-glycero-3-phosphocholine + all-trans-retinol--[retinol-binding protein] = 2-dodecanoyl-sn-glycero-3-phosphocholine + all-trans-retinyl dodecanoate + apo--[retinol-binding protein]

Left side:
- 1,2-didodecanoyl-sn-glycero-3-phosphocholine [1,2-dilauroyl-sn-glycero-3-phosphocholine]: CHEBI:65211; formula C32H64NO8P, charge 0; SMILES CCCCCCCCCCCC(=O)OC[C@H](COP(=O)([O-])OCC[N+](C)(C)C)OC(=O)CCCCCCCCCCC
- all-trans-retinol--[retinol-binding protein]: GENERIC:14428; reactive part all-trans-retinol (CHEBI:17336); reactive part an L-alpha amino acid residue (CHEBI:83228)
Right side:
- 2-dodecanoyl-sn-glycero-3-phosphocholine: CHEBI:140088; formula C20H42NO7P, charge 0; SMILES CCCCCCCCCCCC(=O)O[C@H](CO)COP(=O)([O-])OCC[N+](C)(C)C
- all-trans-retinyl dodecanoate: CHEBI:140089; formula C32H52O2, charge 0; SMILES CCCCCCCCCCCC(=O)OC/C=C(C)/C=C/C=C(C)/C=C/C1=C(C)CCCC1(C)C
- apo--[retinol-binding protein]: GENERIC:14426; reactive part an L-alpha amino acid residue (CHEBI:83228)
Reaction SMILES (left to right): CCCCCCCCCCCC(=O)OC[C@H](COP(=O)([O-])OCC[N+](C)(C)C)OC(=O)CCCCCCCCCCC.CC1=C(/C=C/C(C)=C/C=C/C(C)=C/CO)C(C)(C)CCC1.*N[C@@H](*)C(*)=O>>CCCCCCCCCCCC(=O)O[C@H](CO)COP(=O)([O-])OCC[N+](C)(C)C.CCCCCCCCCCCC(=O)OC/C=C(C)/C=C/C=C(C)/C=C/C1=C(C)CCCC1(C)C.*N[C@@H](*)C(*)=O
Status: approved, chemically balanced.
Gene Ontology function: GO:0047173 phosphatidylcholine-retinol O-acyltransferase activity
Specific form of: all-trans-retinol--[retinol-binding protein] + a 1,2-diacyl-sn-glycero-3-phosphocholine = apo--[retinol-binding protein] + an all-trans-retinyl ester + a 2-acyl-sn-glycero-3-phosphocholine (RHEA:17469)

Enzymes curated in Swiss-Prot (4 proteins, 4 organisms):
- Mus musculus (Mouse): Lrat, Lecithin retinol acyltransferase (Q9JI60; physiological direction left-to-right; experimental; PMID:20628054)
- Bos taurus (Bovine): LRAT, Lecithin retinol acyltransferase (Q9BGL2; physiological direction left-to-right; by similarity)
- Homo sapiens (Human): LRAT, Lecithin retinol acyltransferase (O95237; physiological direction left-to-right; by similarity)
- Rattus norvegicus (Rat): Lrat, Lecithin retinol acyltransferase (Q9JI61; physiological direction left-to-right; by similarity)

Literature: PMID:20628054
